Microtubule interacting drugs lead to peripheral neuropathy
Adverse outcome pathway 279, AOP-Wiki

Abstract:
Peripheral neuropathy is regularly observed as a side-effect in microtubule-targeted chemotherapies. The length of their axons, together with the absence of protection by a blood brain barrier, renders peripheral neurons particularly vulnerable to disturbances in microtubule dynamics.
The present AOP was developed to summarize mechanistic data that support the link between the interaction of “microtubule stabilizing agents” with microtubules (MIE) and sensory axonal peripheral neuropathy (AO), via disturbances in microtubule dynamic instability (KE1) and an impaired axonal transport (KE2).
The present AOP allowed the identification of the following knowledge gaps in the literature: (i) experimental support for the mechanistic link of microtubule interacting drugs with the onset of sensory axonal peripheral neuropathy is generally limited by laborious and circumstantial access to peripheral neurons in vivo and by limited availability of human in vitro models of peripheral neurons; (ii) it is necessary to distinguish the biological consequences of microtubule-stabilizing drugs on the one side, and microtubule-destabilizing compounds on the other; (iii) the link of clinical symptoms to the action of microtubule stabilizers is complicated by incomplete toxicokinetic data, by the time offset between drug treatment and clinical symptoms, and by partial reversibility of the AO following washout of the microtubule-interacting drugs.
The present AOP was developed to contribute to cross systems testing as well as to experimental studies covering the testing of National Toxicology Program compounds.

Events in order:
1. Molecular initiating event: Binding of microtubule stabilizing agents (MSA) to microtubules [molecular level]
2. Key event: Disturbance in microtubule dynamic instability [cellular level]
3. Key event: Impaired axonial transport [cellular level]
4. Adverse outcome: Sensory axonal peripheral neuropathy [individual level]

Causal links:
- Binding of microtubule stabilizing agents (MSA) to microtubules leads to Disturbance in microtubule dynamic instability (adjacent)
- Disturbance in microtubule dynamic instability leads to Impaired axonial transport (adjacent)
- Impaired axonial transport leads to Sensory axonal peripheral neuropathy (adjacent)